2-palmitoylglycerol
Mus musculus, Comparative Toxicogenomics Database, MeSH C114956

Effects on cell and tissue processes:
- [3-(2-hydroxy-4-(1,1-dimethylheptyl)phenyl)-4-(3-hydroxypropyl)cyclohexanol affects acylglycerol metabolic process] which results in decreased abundance of 2-palmitoylglycerol, in Brain Stem (PMID 30542263)
- [3-(2-hydroxy-4-(1,1-dimethylheptyl)phenyl)-4-(3-hydroxypropyl)cyclohexanol affects acylglycerol metabolic process] which results in increased abundance of 2-palmitoylglycerol, in Hypothalamus (PMID 30542263)
- [Dronabinol affects lipid metabolic process] which results in decreased abundance of 2-palmitoylglycerol, in Cerebellum (PMID 29408467)
- [Dronabinol affects lipid metabolic process] which results in decreased abundance of 2-palmitoylglycerol, in Thalamus (PMID 29408467)
- [Dronabinol affects lipid metabolic process] which results in decreased abundance of 2-palmitoylglycerol, in Hypothalamus (PMID 29408467)
- [Dronabinol affects lipid metabolic process] which results in decreased abundance of 2-palmitoylglycerol, in Mesencephalon (PMID 29408467)
- [Dronabinol affects lipid metabolic process] which results in decreased abundance of 2-palmitoylglycerol, in Brain Stem (PMID 29408467)
